ZNF326 (zinc finger protein 326)
Signalling relations curated in SPIKE. Organism: Homo sapiens.

Interacts with: SIX3 [PMID 12204251]